BPIFB6 (Homo sapiens): relations recorded in Comparative Toxicogenomics Database

BPIFB6 is affected by benzo[a]pyrene [PMID 27901495]; bisphenol A [PMID 31601247]; fonofos [PMID 22847954]; formaldehyde [PMID 27905399]; fulvestrant [PMID 31601247]; parathion [PMID 22847954]; terbufos [PMID 22847954]; tris(2-butoxyethyl) phosphate [PMID 29024780].